ZNF689: innate immunity interactions
Curated in InnateDB. Organism: Homo sapiens.

ZNF707 interacts with ZNF689 (physical association). anti tag coimmunoprecipitation, epithelial cell, embryonic kidney cell line, PMID 26186194